A KEGG ortholog group

## Functional classification
* KEGG Orthology (KO) > Brite Hierarchies > Protein families: genetic information processing > Ribosome biogenesis
* KEGG Orthology (KO) > Brite Hierarchies > Protein families: genetic information processing > DNA replication proteins
* KEGG Orthology (KO) > Brite Hierarchies > Protein families: genetic information processing > Chromosome and associated proteins
* Ribosome biogenesis > Eukaryotic type > Pre-60S particles > 55LCC heterohexameric ATPase complex
* DNA replication proteins > Eukaryotic type > DNA Replication Initiation Factors > Other initiation factors
* Chromosome and associated proteins > Eukaryotic type > Sister chromatid cohesion proteins > 55LCC heterohexameric ATPase complex

Name of this ortholog: cyclin-dependent kinase 2-interacting protein
KEGG ortholog K26052
Symbol: CINP

## Genes in model organisms
* Homo sapiens (human): CINP
* Mus musculus (house mouse): Cinp
* Drosophila melanogaster (fruit fly): CG34174
* Rattus norvegicus (rat): Cinp
* Danio rerio (zebrafish): cinp

## Cross-references
* GO: 1990275

## References
* Grishina I and Lattes B. A novel Cdk2 interactor is phosphorylated by Cdc7 and associates with components of the replication complexes. Cell Cycle 4:1120-6 (2005)
